Acetyl-CoA biosynthesis in Geobacter metallireducens (strain ATCC 53774 / DSM 7210 / GS-15)

Class: Metabolic intermediate biosynthesis

Sub-pathway: acetyl-CoA from acetate
Step 1 of 2: Acetate kinase, gene ackA (Gmet_1034), UniProt Q39WV0, EC 2.7.2.1
  acetate + ATP = acetyl phosphate + ADP [RHEA:11352]
  Cofactors: Mg(2+), Mn(2+)
  Location: Cytoplasm
  Evidence for the pathway: by sequence model
